# Fructose-1,6-bisphosphatase class 1 (fbp, b4232, UniProt P0A993); also called FBPase class 1, D-fructose-1,6-bisphosphate 1-phosphohydrolase class 1

Organism: Escherichia coli K-12 MG1655
EC: 3.1.3.11
Location: Cytoplasm (Potential)
General function: Involved in phosphoric ester hydrolase activity
Specific function: D-fructose 1,6-bisphosphate + H(2)O = D- fructose 6-phosphate + phosphate

## Pathways
Gluconeogenesis from L-malic acid (PW000819); glycerol metabolism (PW000914); glycerol metabolism II (PW000915); glycerol metabolism III (sn-glycero-3-phosphoethanolamine) (PW000916); glycerol metabolism IV (glycerophosphoglycerol) (PW000917); glycerol metabolism V (glycerophosphoserine) (PW000918); glycolysis and pyruvate dehydrogenase (PW000785)

## Reactions
Fructose 6-phosphate + Phosphate => Fructose 1,6-bisphosphate + Water
Fructose 1,6-bisphosphate + Water => Phosphate + D-tagatofuranose 6-phosphate

## Metabolites
beta-D-Fructose 1,6-bisphosphate; beta-D-Fructose 6-phosphate; D-tagatofuranose 6-phosphate; Fructose 1,6-bisphosphate; Fructose 6-phosphate; Inorganic phosphate; Phosphate; Water

## Gene Ontology
Function: catalytic activity; hydrolase activity; hydrolase activity, acting on ester bonds; phosphoric ester hydrolase activity
Process: carbohydrate metabolic process; metabolic process; primary metabolic process

## References
PMID 9278503, PMID 7610040, PMID 2843822, PMID 16738553, PMID 17933867, PMID 16670087, PMID 17314096, PMID 17567577, PMID 3008716